CD2AP (CD2-associated protein)
Signalling relations curated in SPIKE. Organism: Homo sapiens.

- Upstream: CREB1 activates (+) CD2AP by mrna stability [Lu 2008, PMID 18396147]
- Upstream: SP1 activates (+) CD2AP by transcription regulation [Lu 2008, PMID 18396147]
- Interacts with: KPNA5 (IP) [PMID 16713569]; KPNA6 (IP) [PMID 16713569]; HCK (Y2H) [PMID 17145710]; FYN (IP) [PMID 16713569, 17474147]; ABL1 [PMID 17474147]; CD2 [PMID 9741631]; TSG101 (IP) [PMID 17853893]; PSTPIP1 [PMID 12530983]; SOS1 (Y2H) [PMID 17145710]; SOS2 (Y2H) [PMID 17145710]; CBL [PMID 11067845]; PDCD6IP (IP) [PMID 17853893]